Detailed cascades in the double-deck loop (DDL) which is a simplified model based on the biochemical reaction networks in
Stochastic Dynamics of Gene Switching and Energy Dissipation for Gene Expression. Quan Liu, et al. Front Genet. 2020;11:676. PMC7343763, F2

The detailed cascades in the double-deck loop (DDL) which is a simplified model based on the biochemical reaction networks in . The orange stick is the gene in the “on” state and the blue one is the gene in the “off” state; ROCK is represented as the small green ball; Arrow 1 corresponds to the Rho/ROCK pathway in and Arrow 2 corresponds to the Rho/SRF pathway. The negative regulation from ROCK can push down the state of gene from the “on” state to the “off” state along Arrow 1 with rate k2. The positive regulation from RhoA* can also push up the state of gene along Arrow 2 with rate ak1. The Arrow 3 and 4 represent the basic switching of gene's state with rates kon and koff respectively. The synthesis and degradation of ROCK will drive the system move along the horizontal directions (i.e., Arrow 5 and 6) with rates ak3 and k4, respectively. Since two parallel loops (i.e., the blue and red loops) can be found in our model, it is so called DDL.
